Caption: Scheme of the preparation pathway of NLG919(IODI)/IR780 coloaded micelles and the mechanism by which the NLG919/IR780‐micelle‐mediated PTT combined with immunotherapy suppressed the growth of the tumor margin beyond effective PTT and the distal (or secondary) tumor. When the tumor was treated with PTT, only several‐millimeter‐deep tumor tissue undergoes effective PTT. The remaining tumor tissue (tumor margin) undergoes an ineffective PTT, in which HSP, IDO, and PD‐L1 are upregulated, accelerating the growth of the tumor margin. Introduction of an IDO inhibitor can combine with the PTT, resulting in IDO‐inhibition‐mediated immunomodulation to further suppress the growth of the tumor margin beyond effective PTT, as well as distal tumor.
Paper: Photosensitizer Micelles Together with IDO Inhibitor Enhance Cancer Photothermal Therapy and Immunotherapy. Jinrong Peng, et al. Adv Sci (Weinh). 2018 May;5(5):1700891. PMC5979747, S1
Pathway figure: Photosensitizer Micelles Together with IDO Inhibitor Enhance Cancer Photothermal Therapy and Immunotherapy
